ADCY9 (Homo sapiens): relations recorded in Recon X
These relations were computed from reaction records, so a cited paper may support only one of the underlying steps.

ADCY9 catalyses a step that follows the step catalysed by NME1 [PMID 1427768, 7860067, 7959689, 8076676, 10481931, 11299302 and 7 more]; NME1-NME2 [PMID 1427768, 7860067, 7959689, 8076676, 10481931, 11299302 and 7 more]; NME2 [PMID 1427768, 7860067, 7959689, 8076676, 10481931, 11299302 and 7 more]; NME3 [PMID 1427768, 7860067, 7959689, 8076676, 10481931, 11299302 and 7 more]; NME4 [PMID 1427768, 7860067, 7959689, 8076676, 10481931, 11299302 and 7 more]; NME5 [PMID 1427768, 7860067, 7959689, 8076676, 10481931, 11299302 and 7 more]; NME6 [PMID 1427768, 7860067, 7959689, 8076676, 10481931, 11299302 and 7 more]; NME7 [PMID 1427768, 7860067, 7959689, 8076676, 10481931, 11299302 and 7 more]; NUDT2 [PMID 1427768, 7767787, 7860067, 7959689, 8076676, 9479504 and 9 more]; PKLR [PMID 1427768, 1677768, 1896471, 2001286, 2040271, 2114169 and 40 more]; PKM [PMID 1427768, 1677768, 1854723, 1896471, 2001286, 2040271 and 41 more]; SGPL1 [PMID 1459, 1427768, 7860067, 7959689, 8076676, 8132483 and 11 more]; SLC25A19 [PMID 1427768, 7860067, 7959689, 8076676, 10481931, 11226231 and 8 more]; SLC25A4 [PMID 1427768, 1677768, 2001286, 2114169, 2648994, 3104109 and 39 more]; TMEM54 [PMID 1427768, 7860067, 7959689, 8076676, 10481931, 11299302 and 7 more].
ADCY9 catalyses a step that precedes the step catalysed by ABCC4 [PMID 1427768, 7860067, 7959689, 8076676, 10481931, 11299302 and 12 more]; PDE10A [PMID 1427768, 1677768, 2001286, 2114169, 3104109, 6328915 and 60 more]; PDE11A [PMID 1427768, 1677768, 2001286, 2114169, 3104109, 6328915 and 60 more]; PDE1B [PMID 1427768, 1677768, 2001286, 2114169, 3104109, 6328915 and 60 more]; PDE1C [PMID 1427768, 1677768, 2001286, 2114169, 3104109, 6328915 and 60 more]; PDE3A [PMID 1427768, 1677768, 2001286, 2114169, 3104109, 6328915 and 60 more]; PDE4A [PMID 1427768, 1677768, 2001286, 2114169, 3104109, 6328915 and 60 more]; PDE4B [PMID 1427768, 1677768, 2001286, 2114169, 3104109, 6328915 and 60 more]; PDE4D [PMID 1427768, 1677768, 2001286, 2114169, 3104109, 6328915 and 60 more]; PDE7B [PMID 1427768, 1677768, 2001286, 2114169, 3104109, 6328915 and 60 more]; PDE8B [PMID 1427768, 1677768, 2001286, 2114169, 3104109, 6328915 and 60 more].
ADCY9 controls consumption of ATP(4-) [PMID 1427768, 1677768, 2001286, 2114169, 3104109, 6328915 and 32 more].
ADCY9 controls production of 3',5'-cyclic AMP(1-) [PMID 1427768, 1677768, 2001286, 2114169, 3104109, 6328915 and 32 more].